A drug group

## Class
- Antineoplastic
- DG01918  Tyrosine kinase inhibitor
- DG01917  Receptor tyrosine kinase inhibitor

The drug group described above: HER2 inhibitor
KEGG drug group DG03158

## Members
- Lapatinib
- D08108  Lapatinib (INN)
- D04024  Lapatinib ditosylate (USAN); Lapatinib tosilate hydrate (JAN)  <JP/US>
- Neratinib
- D08950  Neratinib (USAN/INN)
- D10898  Neratinib maleate  <US>
- Tucatinib
- D11141  Tucatinib (USAN/INN)  <US>
- D12442  Tucatinib ethanolate (JAN)  <JP>
- D03257  Trastuzumab (USAN/INN); Trastuzumab (genetical recombination) (JAN); Trastuzumab (genetical recombination) [Trastuzumab biosimilar 1] (JAN); Trastuzumab (genetical recombination) [Trastuzumab biosimilar 2] (JAN); Trastuzumab (genetical recombination) [Trastuzumab biosimilar 3] (JAN)  <JP/US>
- D11560  Trastuzumab and hyaluronidase  <US>
- D05446  Pertuzumab (USAN/INN); Pertuzumab (genetical recombination) (JAN)  <JP/US>
- D09980  Trastuzumab emtansine (USAN/INN); Trastuzumab emtansine (genetical recombination) (JAN)  <JP/US>
- D11529  Trastuzumab deruxtecan (USAN/INN); Trastuzumab deruxtecan (genetical recombination) (JAN)  <JP/US>
- D11375  Trastuzumab duocarmazine (USAN/INN)
- D10446  Margetuximab (USAN/INN)  <US>
- Poziotinib
- D12229  Poziotinib (USAN/INN)
- D12230  Poziotinib hydrochloride (USAN)
- D06610  Lapuleucel-T (USAN)
- D10344  Nelipepimut-S (USAN)
- D12978  Trastuzumab pamirtecan (USAN)
- D12988  Disitamab (USAN/INN)

## Comment
- ATC code: L01EH
